Organism: Homo sapiens
Source: CollecTRI2
Regulator class: candidate transcription cofactor
Content: signed links from curated resources and from text mining of abstracts (ExTRI2); counts in brackets are statements of an increase or a decrease

Activated targets (12):
- CCN2 (cellular communication network factor 2): ExTRI2 (2 up, 0 down); PMID 37957190, 16790507
- CCND1 (cyclin D1): ExTRI2; PMID 29687789
- CDH1 (cadherin 1): ExTRI2; PMID 29687789
- GJA5 (gap junction protein alpha 5): ExTRI2; PMID 29485964
- MX2 (MX dynamin like GTPase 2): ExTRI2; PMID 34282309
- MYC (MYC proto-oncogene, bHLH transcription factor): ExTRI2; PMID 29687789, 28074910
- MYLK3 (myosin light chain kinase 3): ExTRI2; PMID 34251297
- NF2 (NF2, moesin-ezrin-radixin like (MERLIN) tumor suppressor): ExTRI2; PMID 26049313, 16885985
- NOS3 (nitric oxide synthase 3): ExTRI2; PMID 25555250, 27193035
- PPP1CC (protein phosphatase 1 catalytic subunit gamma): ExTRI2 (2 up, 0 down); PMID 9843438, 11068043
- TGFB1 (transforming growth factor beta 1): ExTRI2; PMID 16790507
- YAP1 (Yes1 associated transcriptional regulator): ExTRI2; PMID 37957190

Repressed targets (14):
- CENPU (centromere protein U): ExTRI2; PMID 29154753
- CTNNB1 (catenin beta 1): ExTRI2; PMID 33595945, 33964297
- ICAM1 (intercellular adhesion molecule 1): ExTRI2; PMID 27976727
- MLC1 (modulator of VRAC current 1): ExTRI2 (1 up, 1 down); PMID 25502873, 22530104
- MMP2 (matrix metallopeptidase 2): ExTRI2; PMID 29687789
- MYH14 (myosin heavy chain 14): ExTRI2 (1 up, 1 down); PMID 27160703, 15748895
- MYL2 (myosin light chain 2): ExTRI2; PMID 37064875
- PECAM1 (platelet and endothelial cell adhesion molecule 1): ExTRI2; PMID 29974831
- PLK1 (polo like kinase 1): ExTRI2 (0 up, 4 down); PMID 21252232, 34370292, 32295844, 22641346, 29154753
- RHOA (ras homolog family member A): ExTRI2 (1 up, 1 down); PMID 37446748, 29687789
- TCF4 (transcription factor 4): ExTRI2; PMID 33964297
- TIMP2 (TIMP metallopeptidase inhibitor 2): ExTRI2; PMID 29687789
- UCP1 (uncoupling protein 1): ExTRI2 (1 up, 2 down); PMID 36175407
- VEGFA (vascular endothelial growth factor A): ExTRI2; PMID 29974831

Targets with no sign in the literature, given a positive sign by the database's default rules (3):
- PLK4 (polo like kinase 4): ExTRI2; PMID 36975767
- NPY4R (neuropeptide Y receptor Y4): ExTRI2; PMID 22516431
- RB1 (RB transcriptional corepressor 1): ExTRI2; PMID 21115810

Regulator: PPP1R12A (protein phosphatase 1 regulatory subunit 12A)
